A compound

Properties
* Formula: C15H24N2O
* Exact mass: 248.1889
* Mol weight: 248.36

Reactions
* Cadaverine <=> this compound (R08421)
* 17-Oxosparteine <=> this compound (R09049)
* this compound <=> 13-Hydroxylupanine (R09050)
* this compound + 2 Ferricytochrome c + H2O <=> 17-Hydroxylupanine + 2 Ferrocytochrome c + 2 H+ (R09938, EC 1.17.2.2)

Pathways
* Tropane, piperidine and pyridine alkaloid biosynthesis (map00960)
* Biosynthesis of alkaloids derived from ornithine, lysine and nicotinic acid (map01064)

Classification
* Phytochemical compounds > Alkaloids > Alkaloids derived from lysine > Quinolizidine alkaloids

The compound described above: Lupanine
KEGG compound C10772
Also called: (+)-Lupanine

Cross-references
* CAS: 550-90-3
* PubChem: 12955
* ChEBI: 28193
* KNApSAcK: C00002225
* J-GLOBAL: J10.587B
